One subsystem of iEC1349_Crooks, a genome-scale metabolic model of Escherichia coli ATCC 8739: 143 reactions and 78 genes.
The model file names no subsystems; reactions are grouped by the subsystem or pathway that their identifiers have in BiGG, VMH, KEGG or MetaCyc, so a group may be only a fragment of its pathway.

- 2',3'-Cyclic UMP + H2O => 3 UMP + H+ in the periplasm. 2',3'-cyclic-nucleotide phosphodiesterase (UMP) (periplasm) (EC 3.1.4.16), encoded by ECOLC_RS20400.
- 3 UMP + H2O => Phosphate + Uridine in the periplasm. 3'-nucleotidase (UMP) (periplasm) (EC 3.1.3.6), encoded by ECOLC_RS20400.
- 2',3'-Cyclic CMP + H2O => 3 CMP + H+ in the periplasm. 2',3'-cyclic-nucleotide phosphodiesterase (CMP) (periplasm) (EC 3.1.4.16), encoded by ECOLC_RS20400.
- 3 CMP + H2O => Cytidine + Phosphate in the periplasm. 3'-nucleotidase (CMP) (periplasm) (EC 3.1.3.6), encoded by ECOLC_RS20400.
- 2',3'-Cyclic AMP + H2O => 3 AMP + H+ in the periplasm. 2',3'-cyclic-nucleotide phosphodiesterase (AMP) (periplasm) (EC 3.1.4.16), encoded by ECOLC_RS20400.
- 3 AMP + H2O => Adenosine + Phosphate in the periplasm. 3'-nucleotidase (AMP) (periplasm) (EC 3.1.3.6), encoded by ECOLC_RS20400.
- 2',3'-Cyclic GMP + H2O => Guanosine 3 phosphate + H+ in the periplasm. 2',3'-cyclic-nucleotide phosphodiesterase (GMP) (periplasm) (EC 3.1.4.16), encoded by ECOLC_RS20400.
- Guanosine 3 phosphate + H2O => Guanosine + Phosphate in the periplasm. 3'-nucleotidase (GMP) (periplasm) (EC 3.1.3.6), encoded by ECOLC_RS20400.
- AMP + ATP <=> 2 ADP in the cytosol. Adenylate kinase (EC 2.7.4.3), encoded by ECOLC_RS16895.
- AMP + GTP <=> ADP + GDP in the cytosol. Adentylate kinase (GTP) (EC 2.7.4.10, 2.7.4.4), encoded by ECOLC_RS16895.
- ATP => CAMP + Diphosphate in the cytosol. Adenylate cyclase (EC 4.6.1.1), encoded by ECOLC_RS22655.
- CAMP + H2O => AMP + H+ in the cytosol. 3',5'-cyclic-nucleotide phosphodiesterase (EC 3.1.4.53, 3.1.4.17), encoded by ECOLC_RS11615.
- ADPribose + H2O => AMP + 2 H+ + Alpha-D-Ribose 5-phosphate in the cytosol. ADPribose diphosphatase (EC 3.6.1.13), encoded by ECOLC_RS01685 or ECOLC_RS03525.
- AMP + H2O => Adenine + Alpha-D-Ribose 5-phosphate in the cytosol. AMP nucleosidase (EC 3.2.2.4), encoded by ECOLC_RS08890.
- Adenine + H2O + H+ => Hypoxanthine + Ammonium in the cytosol. Adenine deaminase (EC 3.5.4.2), encoded by ECOLC_RS00190.
- Hypoxanthine + 5-Phospho-alpha-D-ribose 1-diphosphate => IMP + Diphosphate in the cytosol. Hypoxanthine phosphoribosyltransferase (Hypoxanthine) (EC 2.4.2.8), encoded by ECOLC_RS17965 or ECOLC_RS18980.
- H2O + IMP => Inosine + Phosphate in the cytosol. 5'-nucleotidase (IMP) (EC 3.1.3.5, 3.1.3.99), encoded by ECOLC_RS05165.
- H2O + Inosine => Hypoxanthine + D-Ribose in the cytosol. Inosine hydrolase (EC 3.2.2.8, 3.2.2.2, 3.2.2.1), encoded by RihC [rihC].
- H2O + Hypoxanthine + NAD+ => H+ + NADH + Xanthine in the cytosol. Hypoxanthine dehydrogenase (EC 1.17.1.4), encoded by ECOLC_RS04480 and ECOLC_RS04475 and ECOLC_RS04470.
- H2O + NAD+ + Xanthine => H+ + NADH + Urate in the cytosol. Xanthine dehydrogenase (EC 1.17.1.4), encoded by ECOLC_RS04480 and ECOLC_RS04475 and ECOLC_RS04470.
- 5-Phospho-alpha-D-ribose 1-diphosphate + Xanthine => Diphosphate + Xanthosine 5'-phosphate in the cytosol. Xanthine phosphoribosyltransferase (EC 2.4.2.8, 2.4.2.22), encoded by ECOLC_RS17965.
- H2O + Xanthosine 5'-phosphate => Phosphate + Xanthosine in the cytosol. 5'-nucleotidase (XMP) (EC 3.1.3.5), encoded by ECOLC_RS05165.
- H2O + Xanthosine => D-Ribose + Xanthine in the cytosol. Xanthosine hydrolase (EC 3.2.2.1), encoded by RihC [rihC].
- H2O + Xanthosine => D-Ribose + Xanthine in the cytosol. Xanthosine hydrolase (EC 3.2.2.1), encoded by ECOLC_RS16125.
- Inosine + Phosphate <=> Hypoxanthine + Alpha-D-Ribose 1-phosphate in the cytosol. Purine-nucleoside phosphorylase (Inosine) (EC 2.4.2.15, 2.4.2.1), encoded by Deleted [deleted] or ECOLC_RS19725.
- Deoxyinosine + Phosphate <=> 2-Deoxy-D-ribose 1-phosphate + Hypoxanthine in the cytosol. Purine-nucleoside phosphorylase (Deoxyinosine) (EC 2.4.2.1, 2.4.2.4), encoded by Deleted [deleted] or ECOLC_RS19725.
- Deoxyuridine + Phosphate <=> 2-Deoxy-D-ribose 1-phosphate + Uracil in the cytosol. Deoxyuridine phosphorylase (EC 2.4.2.3, 2.4.2.1, 2.4.2.4, 2.4.2.2), encoded by ECOLC_RS19735 or ECOLC_RS19725.
- Deoxyadenosine + Phosphate <=> 2-Deoxy-D-ribose 1-phosphate + Adenine in the cytosol. Purine-nucleoside phosphorylase (Deoxyadenosine) (EC 2.4.2.1), encoded by ECOLC_RS19725.
- Deoxyguanosine + Phosphate <=> 2-Deoxy-D-ribose 1-phosphate + Guanine in the cytosol. Purine-nucleoside phosphorylase (Deoxyguanosine) (EC 2.4.2.1, 2.4.2.4), encoded by Deleted [deleted] or ECOLC_RS19725.
- Phosphate + Thymidine <=> 2-Deoxy-D-ribose 1-phosphate + Thymine in the cytosol. Thymidine phosphorylase (EC 2.4.2.4, 2.4.2.2), encoded by ECOLC_RS19735.
- Guanine + 5-Phospho-alpha-D-ribose 1-diphosphate => GMP + Diphosphate in the cytosol. Guanine phosphoribosyltransferase (EC 2.4.2.8, 2.4.2.7, 2.4.2.22), encoded by ECOLC_RS17965 or ECOLC_RS18980.
- ATP + GMP <=> ADP + GDP in the cytosol. Guanylate kinase (GMP:ATP) (EC 2.7.4.8), encoded by ECOLC_RS00345.
- GMP + H2O => Guanosine + Phosphate in the cytosol. 5'-nucleotidase (GMP) (EC 3.1.3.5), encoded by ECOLC_RS05165.
- ATP + Guanosine => ADP + GMP + H+ in the cytosol. Guanosine kinase (EC 2.7.1.73), encoded by ECOLC_RS16880.
- Guanosine + Phosphate <=> Guanine + Alpha-D-Ribose 1-phosphate in the cytosol. Purine-nucleoside phosphorylase (Guanosine) (EC 2.4.2.15, 2.4.2.1), encoded by Deleted [deleted] or ECOLC_RS19725.
- Guanine + H2O + H+ => Ammonium + Xanthine in the cytosol. Guanine deaminase (EC 3.5.4.3), encoded by ECOLC_RS04395.
- Adenosine + Phosphate <=> Adenine + Alpha-D-Ribose 1-phosphate in the cytosol. Purine-nucleoside phosphorylase (Adenosine) (EC 2.4.2.1), encoded by ECOLC_RS19725.
- Adenine + 5-Phospho-alpha-D-ribose 1-diphosphate => AMP + Diphosphate in the cytosol. Adenine phosphoribosyltransferase (EC 2.4.2.8, 2.4.2.7), encoded by ECOLC_RS16920.
- Phosphate + Uridine <=> Alpha-D-Ribose 1-phosphate + Uracil in the cytosol. Pyrimidine-nucleoside phosphorylase (uracil) (EC 2.4.2.3, 2.4.2.2), encoded by ECOLC_RS22530.
- 5,6-dihydrouracil + NAD+ <=> H+ + NADH + Uracil in the cytosol. Dihydrouracil dehydrogenase (NAD) (EC 1.3.1.1), encoded by ECOLC_RS08040 and ECOLC_RS08045.
- H+ + NADH + O2 + Uracil => NAD+ + Ureidoacrylate peracid in the cytosol. Pyrimidine oxygenase, encoded by ECOLC_RS13880 and ECOLC_RS13905.
- H2O + Ureidoacrylate peracid => Carbamate + H+ + Peroxyaminoacrylate in the cytosol. Peroxyureidoacrylate hydrolase (EC 3.5.1.110), encoded by ECOLC_RS13885.
- Carbamate + 2 H+ => CO2 + Ammonium in the cytosol. Carbamate deaminase (EC 4.2.1.104, 3.5.1.110), spontaneous (no gene).
- NADH + Peroxyaminoacrylate => 3-Aminoacrylate + H2O + NAD+ in the cytosol. Peroxyaminoacrylate reductase, encoded by ECOLC_RS13890.
- 3-Aminoacrylate + H2O + H+ => Malonate semialdehyde + Ammonium in the cytosol. 3-aminoacrylate hydrolase (EC 3.5.1.-), encoded by ECOLC_RS13895.
- H+ + Malonate semialdehyde + NADPH => 3-Hydroxypropanoate + NADP+ in the cytosol. Malonic semialdehyde reductase (EC 1.1.1.298, 1.1.1.-), encoded by ECOLC_RS13900 or ECOLC_RS11360.
- 5-Phospho-alpha-D-ribose 1-diphosphate + Uracil => Diphosphate + UMP in the cytosol. Uracil phosphoribosyltransferase (EC 2.4.2.9), encoded by ECOLC_RS06335.
- H2O + UMP => Phosphate + Uridine in the cytosol. 5'-nucleotidase (UMP) (EC 3.1.3.5), encoded by ECOLC_RS05165 or ECOLC_RS19785.
- GTP + Uridine => GDP + H+ + UMP in the cytosol. Uridine kinase (GTP:Uridine) (EC 2.7.1.48), encoded by ECOLC_RS08430.
- ATP + UMP <=> ADP + UDP in the cytosol. UMP kinase (EC 2.7.4.4, 2.7.4.22, 2.7.4.14), encoded by ECOLC_RS14430 or ECOLC_RS18750.
- ATP + Inosine => ADP + H+ + IMP in the cytosol. Insosine kinase (EC 2.7.1.73), encoded by ECOLC_RS16880.
- ATP + H2O + H+ => ITP + Ammonium in the cytosol. ATP amine hydrolysis (spontaneous) (EC 3.5.4.17, 3.5.4.18), spontaneous (no gene).
- AMP + ITP <=> ADP + IDP in the cytosol. Adentylate kinase (ITP), encoded by ECOLC_RS16895.
- H2O + ITP => H+ + IMP + Diphosphate in the cytosol. Nucleoside triphosphate pyrophosphorylase (itp) (EC 3.6.1.8, 3.6.1.-, 3.6.1.9), encoded by ECOLC_RS04045.
- H2O + ITP => H+ + IDP + Phosphate in the cytosol. Nucleoside-triphosphatase (ITP) (EC 3.6.1.5), encoded by ECOLC_RS20705 or ECOLC_RS19670.
- P1,P5-Bis(5'-adenosyl) pentaphosphate + H2O => ADP + ATP + 2 H+ in the cytosol. Ap5A hydrolase (EC 3.6.1.61), encoded by ECOLC_RS19355.
- 2 ATP + H+ => P1,P4-Bis(5'-adenosyl) tetraphosphate + Diphosphate in the cytosol. Ap4A synthetase (EC 2.7.7), encoded by ECOLC_RS20960.
- P1,P4-Bis(5'-adenosyl) tetraphosphate + H2O => 2 ADP + 2 H+ in the cytosol. Ap4A hydrolase (EC 3.6.1.41), encoded by ECOLC_RS19355.
- CMP + H2O => Cytosine + Alpha-D-Ribose 5-phosphate in the cytosol. CMP nucleosidase (EC 3.2.2.10), no gene assigned.
- Cytosine + H2O + H+ => Ammonium + Uracil in the cytosol. Cytosine deaminase (EC 3.5.4.1), encoded by ECOLC_RS17660.
- ATP + CMP <=> ADP + CDP in the cytosol. Cytidylate kinase (CMP) (EC 2.7.4.25, 2.7.4.14), encoded by ECOLC_RS14430.
- ATP + CDP <=> ADP + CTP in the cytosol. Nucleoside-diphosphate kinase (ATP:CDP) (EC 2.7.4.6), encoded by ECOLC_RS06230 or ECOLC_RS16895.
- CTP + H2O => CMP + H+ + Diphosphate in the cytosol. Nucleoside triphosphate pyrophosphorylase (ctp) (EC 3.6.1.8, 3.6.1.9, 3.6.1.65), encoded by ECOLC_RS10075 or ECOLC_RS04980.
- CTP + H2O => CDP + H+ + Phosphate in the cytosol. Nucleoside-triphosphatase (CTP) (EC 3.6.1.5, 3.6.1.15), encoded by ECOLC_RS20705.
- CDP + Reduced thioredoxin => DCDP + H2O + Oxidized thioredoxin in the cytosol. Ribonucleoside-diphosphate reductase (CDP) (EC 1.17.4.1), encoded by ((ECOLC_RS07585 and ECOLC_RS07580) and ECOLC_RS22790) or ((ECOLC_RS07585 and ECOLC_RS07580) and ECOLC_RS05880).
- ATP + DCMP <=> ADP + DCDP in the cytosol. Cytidylate kinase (dCMP) (EC 2.7.4.13, 2.7.4.14, 2.7.4.25), encoded by ECOLC_RS14430.
- ATP + DCDP <=> ADP + DCTP in the cytosol. Nucleoside-diphosphate kinase (ATP:dCDP) (EC 2.7.4.6), encoded by ECOLC_RS16895 or ECOLC_RS06230.
- DCTP + H2O + H+ => DUTP + Ammonium in the cytosol. DCTP deaminase (EC 3.5.4.13), encoded by ECOLC_RS08435.
- DUTP + H2O => DUMP + H+ + Diphosphate in the cytosol. DUTP diphosphatase (EC 3.6.1.-, 3.6.1.23, 3.6.1.9), encoded by ECOLC_RS00385 or ECOLC_RS07495.
- DUMP + H2O => Deoxyuridine + Phosphate in the cytosol. 5'-nucleotidase (dUMP) (EC 3.1.3.5, 3.1.3.89), encoded by ECOLC_RS07310 or ECOLC_RS05165 or ECOLC_RS19785.
- ATP + Deoxyuridine => ADP + DUMP + H+ in the cytosol. Deoxyuridine kinase (ATP:Deoxyuridine) (EC 2.7.1.145, 2.7.1.21), encoded by ECOLC_RS12800.
- DUMP + 5,10-Methylenetetrahydrofolate => 7,8-Dihydrofolate + DTMP in the cytosol. Thymidylate synthase (EC 2.1.1.45), encoded by ECOLC_RS04745.
- ATP + DTMP <=> ADP + DTDP in the cytosol. DTMP kinase (EC 2.7.4.13, 2.7.4.12, 2.7.4.9), encoded by ECOLC_RS13430.
- ATP + DTDP <=> ADP + DTTP in the cytosol. Nucleoside-diphosphate kinase (ATP:dTDP) (EC 2.7.4.6), encoded by ECOLC_RS16895 or ECOLC_RS06230.
- DTTP + H2O => DTMP + H+ + Diphosphate in the cytosol. Nucleoside triphosphate pyrophosphorylase (dttp) (EC 3.6.1.19, 3.6.1.9), encoded by ECOLC_RS04980 or ECOLC_RS07495.
- DTMP + H2O => Phosphate + Thymidine in the cytosol. 5'-nucleotidase (dTMP) (EC 3.1.3.35, 3.1.3.89, 3.1.3.5), encoded by ECOLC_RS07310 or ECOLC_RS05165 or ECOLC_RS19785.
- ATP + Thymidine => ADP + DTMP + H+ in the cytosol. Thymidine kinase (ATP:thymidine) (EC 2.7.1.145, 2.7.1.21), encoded by ECOLC_RS12800.
- ATP + DUDP <=> ADP + DUTP in the cytosol. Nucleoside-diphosphate kinase (ATP:dUDP) (EC 2.7.4.6), encoded by ECOLC_RS06230 or ECOLC_RS16895.
- DCTP + H2O => DCMP + H+ + Diphosphate in the cytosol. Nucleoside triphosphate pyrophosphorylase (dctp) (EC 3.6.1.9, 3.6.1.12, 3.6.1.65), encoded by ECOLC_RS04980 or ECOLC_RS07495 or ECOLC_RS10075.
- DCMP + H2O => Deoxycytidine + Phosphate in the cytosol. 5'-nucleotidase (dCMP) (EC 3.1.3.5, 3.1.3.89), encoded by ECOLC_RS05165 or ECOLC_RS07310.
- Deoxycytidine + H2O + H+ => Deoxyuridine + Ammonium in the cytosol. Deoxycytidine deaminase (EC 3.5.4.5), encoded by ECOLC_RS08060.
- CDP + Glutaredoxin (reduced) => DCDP + Glutaredoxin (oxidized) + H2O in the cytosol. Ribonucleoside-diphosphate reductase (CDP) (glutaredoxin), encoded by (ECOLC_RS14755 and (ECOLC_RS05515 and ECOLC_RS05510)) or (ECOLC_RS00520 and (ECOLC_RS05515 and ECOLC_RS05510)) or (ECOLC_RS10620 and (ECOLC_RS05515 and ECOLC_RS05510)) or (ECOLC_RS13600 and (ECOLC_RS05515 and ECOLC_RS05510)).
- CTP + 2 Flavodoxin reduced + 2 H+ => DCTP + 2 Flavodoxin semi oxidized + H2O in the cytosol. Ribonucleoside-triphosphate reductase (CTP) (flavodoxin), encoded by (ECOLC_RS15970 and ECOLC_RS22060 and ECOLC_RS20295 and ECOLC_RS20300) or (ECOLC_RS04330 and ECOLC_RS22060 and ECOLC_RS20295 and ECOLC_RS20300) or (ECOLC_RS15970 and ECOLC_RS20295) or (ECOLC_RS04330 and ECOLC_RS20295).
- CTP + Flavodoxin (reduced) - obsolete => DCTP + Flavodoxin (oxidized) - obsolete + H2O in the cytosol. Ribonucleoside-triphosphate reductase (CTP) (flavodoxin), encoded by (ECOLC_RS04330 and ECOLC_RS20295) or (ECOLC_RS15970 and ECOLC_RS22060 and ECOLC_RS20295 and ECOLC_RS20300) or (ECOLC_RS15970 and ECOLC_RS20295) or (ECOLC_RS04330 and ECOLC_RS22060 and ECOLC_RS20295 and ECOLC_RS20300).
- P1,P4-Bis(5'-guanosyl) tetraphosphate + H2O => 2 GDP + 2 H+ in the cytosol. Gp4G hydrolase, encoded by ECOLC_RS19355.
- GTP + H2O + H+ => Ammonium + XTP in the cytosol. GTP amine hydrolysis (spontaneous), spontaneous (no gene).
- H2O + XTP => H+ + Diphosphate + Xanthosine 5'-phosphate in the cytosol. Nucleoside triphosphate pyrophosphorylase (xtp) (EC 3.6.1.66, 3.6.1.-), encoded by ECOLC_RS04045.
- H2O + XTP => H+ + Phosphate + XDP in the cytosol. Nucleoside-triphosphatase (XTP) (EC 3.6.1), encoded by ECOLC_RS19670.
- GTP => 3',5'-Cyclic GMP + Diphosphate in the cytosol. Guanylate cyclase (EC 4.6.1.2, 4.6.1.1), no gene assigned.
- 3',5'-Cyclic GMP + H2O => GMP + H+ in the cytosol. 3',5'-cyclic-nucleotide phosphodiesterase (EC 3.1.4.35, 3.1.4.17), encoded by ECOLC_RS11615.
- ATP + GDP <=> ADP + GTP in the cytosol. Nucleoside-diphosphate kinase (ATP:GDP) (EC 2.7.4.6), encoded by ECOLC_RS16895 or ECOLC_RS06230.
- ATP + UDP <=> ADP + UTP in the cytosol. Nucleoside-diphosphate kinase (ATP:UDP) (EC 2.7.4.6), encoded by ECOLC_RS16895 or ECOLC_RS06230.
- Flavodoxin (reduced) - obsolete + UTP => DUTP + Flavodoxin (oxidized) - obsolete + H2O in the cytosol. Ribonucleoside-triphosphate reductase (UTP) (flavodoxin), encoded by (ECOLC_RS15970 and ECOLC_RS22060 and ECOLC_RS20295 and ECOLC_RS20300) or (ECOLC_RS04330 and ECOLC_RS20295) or (ECOLC_RS15970 and ECOLC_RS20295) or (ECOLC_RS04330 and ECOLC_RS22060 and ECOLC_RS20295 and ECOLC_RS20300).
- H2O + UTP => H+ + Diphosphate + UMP in the cytosol. Nucleoside triphosphate pyrophosphorylase (utp) (EC 3.6.1.8, 3.6.1.9), encoded by ECOLC_RS04980.
- 2 Flavodoxin reduced + 2 H+ + UTP => DUTP + 2 Flavodoxin semi oxidized + H2O in the cytosol. Ribonucleoside-triphosphate reductase (UTP) (flavodoxin), encoded by (ECOLC_RS15970 and ECOLC_RS22060 and ECOLC_RS20295 and ECOLC_RS20300) or (ECOLC_RS04330 and ECOLC_RS22060 and ECOLC_RS20295 and ECOLC_RS20300) or (ECOLC_RS15970 and ECOLC_RS20295) or (ECOLC_RS04330 and ECOLC_RS20295).
- GTP + H2O => GDP + H+ + Phosphate in the periplasm. Nucleoside-triphosphatase (GTP) (periplasm) (EC 3.6.1.5, 3.6.5.5, 3.6.1.15, 3.6.5.3, 3.6.5.1, 3.6.5.2, 3.6.5.6, 3.6.5.4), encoded by ECOLC_RS14045.
- GTP + H2O => GDP + H+ + Phosphate in the cytosol. Nucleoside-triphosphatase (GTP) (EC 3.6.1.5, 3.6.5.5, 3.6.1.15, 3.6.5.3, 3.6.5.1, 3.6.5.2, 3.6.5.6, 3.6.5.4), encoded by ECOLC_RS20705.
- GTP + H2O => GMP + H+ + Diphosphate in the cytosol. Nucleoside triphosphate pyrophosphorylase (gtp) (EC 3.6.1.8, 3.6.1.-, 3.6.1.9), encoded by ECOLC_RS19110 or ECOLC_RS04980.
- GTP + H2O => Guanosine + Inorganic triphosphate in the cytosol. Nucleoside triphosphate tripolyhydrolase, encoded by ECOLC_RS18800.
- ATP + H+ + Nicotinate D-ribonucleotide <=> Deamino-NAD+ + Diphosphate in the cytosol. Nicotinate-nucleotide adenylyltransferase (EC 2.7.7.18, 2.7.7.1), encoded by ECOLC_RS16185.
- ATP + 2 Flavodoxin reduced + 2 H+ => DATP + 2 Flavodoxin semi oxidized + H2O in the cytosol. Ribonucleoside-triphosphate reductase (ATP) (flavodoxin), encoded by (ECOLC_RS15970 and ECOLC_RS22060 and ECOLC_RS20295 and ECOLC_RS20300) or (ECOLC_RS04330 and ECOLC_RS22060 and ECOLC_RS20295 and ECOLC_RS20300) or (ECOLC_RS15970 and ECOLC_RS20295) or (ECOLC_RS04330 and ECOLC_RS20295).
- DATP + H2O + H+ => DITP(4-) + Ammonium in the cytosol. DATP amine hydrolysis (spontaneous), spontaneous (no gene).
- DITP(4-) + H2O => DIMP C10H12N4O7P + H+ + Diphosphate in the cytosol. Nucleoside triphosphate pyrophosphorylase (ditp) (EC 3.6.1.66, 3.6.1.-), encoded by ECOLC_RS04045.
- DIMP C10H12N4O7P + H2O => Deoxyinosine + Phosphate in the cytosol. 5'-nucleotidase (dIMP), encoded by ECOLC_RS07310 or ECOLC_RS05165.
- DITP(4-) + H2O => DIDP; 2'-deoxyinosine-5'-diphosphate(3-) + H+ + Phosphate in the cytosol. Nucleoside-triphosphatase (dITP), encoded by ECOLC_RS19670.
- ATP + DADP <=> ADP + DATP in the cytosol. Nucleoside-diphosphate kinase (ATP:dADP) (EC 2.7.4.6), encoded by ECOLC_RS16895 or ECOLC_RS06230.
- DATP + H2O => DAMP + H+ + Diphosphate in the cytosol. Nucleoside triphosphate pyrophosphorylase (datp) (EC 3.6.1.19, 3.6.1.9), encoded by ECOLC_RS04980 or ECOLC_RS09485.
- ATP + DAMP <=> ADP + DADP in the cytosol. Deoxyadenylate kinase (EC 2.7.4.11, 2.7.4.13, 2.7.4.3), encoded by ECOLC_RS16895.
- DAMP + H2O => Deoxyadenosine + Phosphate in the cytosol. 5'-nucleotidase (dAMP) (EC 3.1.3.5, 3.1.3.89), encoded by ECOLC_RS07310 or ECOLC_RS05165.
- Deoxyadenosine + H2O + H+ => Deoxyinosine + Ammonium in the cytosol. Deoxyadenosine deaminase (EC 3.5.4.4), encoded by ECOLC_RS10785.
- 2 Flavodoxin reduced + GTP + 2 H+ => DGTP + 2 Flavodoxin semi oxidized + H2O in the cytosol. Ribonucleoside-triphosphate reductase (GTP) (flavodoxin), encoded by (ECOLC_RS15970 and ECOLC_RS22060 and ECOLC_RS20295 and ECOLC_RS20300) or (ECOLC_RS04330 and ECOLC_RS22060 and ECOLC_RS20295 and ECOLC_RS20300) or (ECOLC_RS15970 and ECOLC_RS20295) or (ECOLC_RS04330 and ECOLC_RS20295).
- ATP + DGDP <=> ADP + DGTP in the cytosol. Nucleoside-diphosphate kinase (ATP:dGDP) (EC 2.7.4.6), encoded by ECOLC_RS16895 or ECOLC_RS06230.
- DGTP + H2O => DGMP + H+ + Diphosphate in the cytosol. Nucleoside triphosphate pyrophosphorylase (dgtp) (EC 3.6.1.-, 3.6.1.19, 3.6.1.9), encoded by ECOLC_RS19110 or ECOLC_RS04980.
- ATP + DGMP <=> ADP + DGDP in the cytosol. Deoxyguanylate kinase (dGMP:ATP) (EC 2.7.4.13, 2.7.4.12, 2.7.4.8), encoded by ECOLC_RS00345.
- DGMP + H2O => Deoxyguanosine + Phosphate in the cytosol. 5'-nucleotidase (dGMP) (EC 3.1.3.5, 3.1.3.89), encoded by ECOLC_RS07310 or ECOLC_RS05165.
- DGTP + H2O => Deoxyguanosine + Inorganic triphosphate in the cytosol. Nucleoside triphosphate tripolyhydrolase (EC 3.1.5.1), encoded by ECOLC_RS18800.
- Reduced thioredoxin + UDP => DUDP + H2O + Oxidized thioredoxin in the cytosol. Ribonucleoside-diphosphate reductase (UDP) (EC 1.17.4.1), encoded by ((ECOLC_RS07585 and ECOLC_RS07580) and ECOLC_RS22790) or ((ECOLC_RS07585 and ECOLC_RS07580) and ECOLC_RS05880).
- ADP + Reduced thioredoxin => DADP + H2O + Oxidized thioredoxin in the cytosol. Ribonucleoside-diphosphate reductase (ADP) (EC 1.17.4.1), encoded by ((ECOLC_RS07585 and ECOLC_RS07580) and ECOLC_RS05880) or ((ECOLC_RS07585 and ECOLC_RS07580) and ECOLC_RS22790).
- GDP + Reduced thioredoxin => DGDP + H2O + Oxidized thioredoxin in the cytosol. Ribonucleoside-diphosphate reductase (GDP) (EC 1.17.4.1), encoded by ((ECOLC_RS07585 and ECOLC_RS07580) and ECOLC_RS22790) or ((ECOLC_RS07585 and ECOLC_RS07580) and ECOLC_RS05880).
- GMP + H2O => Guanosine + Phosphate in the periplasm. 5'-nucleotidase (GMP) (EC 3.1.3.5), encoded by ushA [ECOLC_RS16865] or ECOLC_RS21355.
- H2O + Xanthosine 5'-phosphate => Phosphate + Xanthosine in the periplasm. 5'-nucleotidase (XMP) (EC 3.1.3.5), encoded by ushA [ECOLC_RS16865] or ECOLC_RS21355.
- CMP + H2O => Cytidine + Phosphate in the cytosol. 5'-nucleotidase (CMP) (EC 3.1.3.5, 3.1.3.91), encoded by ECOLC_RS05165.
- Cytidine + H2O + H+ => Ammonium + Uridine in the cytosol. Cytidine deaminase (EC 3.5.4.5), encoded by ECOLC_RS08060.
- Cytidine + GTP => CMP + GDP + H+ in the cytosol. Cytidine kinase (GTP) (EC 2.7.1.48, 2.7.1.213), encoded by ECOLC_RS08430.
- H2O + IMP => Inosine + Phosphate in the periplasm. 5'-nucleotidase (IMP) (EC 3.1.3.5, 3.1.3.99), encoded by ushA [ECOLC_RS16865] or ECOLC_RS21355.
- DIMP C10H12N4O7P + H2O => Deoxyinosine + Phosphate in the periplasm. 5'-nucleotidase (dIMP) (periplasm), encoded by ushA [ECOLC_RS16865] or ECOLC_RS21355.
- DUMP + H2O => Deoxyuridine + Phosphate in the periplasm. 5'-nucleotidase (dUMP) (EC 3.1.3.5, 3.1.3.89), encoded by ushA [ECOLC_RS16865] or ECOLC_RS21355.
- H2O + UMP => Phosphate + Uridine in the periplasm. 5'-nucleotidase (UMP) (EC 3.1.3.5), encoded by ushA [ECOLC_RS16865] or ECOLC_RS21355.
- DCMP + H2O => Deoxycytidine + Phosphate in the periplasm. 5'-nucleotidase (dCMP) (EC 3.1.3.5, 3.1.3.89), encoded by ushA [ECOLC_RS16865] or ECOLC_RS21355.
- CMP + H2O => Cytidine + Phosphate in the periplasm. 5'-nucleotidase (CMP) (EC 3.1.3.5, 3.1.3.91), encoded by ushA [ECOLC_RS16865] or ECOLC_RS21355.
- DTMP + H2O => Phosphate + Thymidine in the periplasm. 5'-nucleotidase (dTMP) (EC 3.1.3.35, 3.1.3.89, 3.1.3.5), encoded by ushA [ECOLC_RS16865] or ECOLC_RS21355.
- DAMP + H2O => Deoxyadenosine + Phosphate in the periplasm. 5'-nucleotidase (dAMP) (EC 3.1.3.5, 3.1.3.89), encoded by ushA [ECOLC_RS16865] or ECOLC_RS21355.
- ADP + Glutaredoxin (reduced) => DADP + Glutaredoxin (oxidized) + H2O in the cytosol. Ribonucleoside-diphosphate reductase (ADP) (glutaredoxin), encoded by (ECOLC_RS13600 and (ECOLC_RS05515 and ECOLC_RS05510)) or (ECOLC_RS00520 and (ECOLC_RS05515 and ECOLC_RS05510)) or (ECOLC_RS10620 and (ECOLC_RS05515 and ECOLC_RS05510)) or (ECOLC_RS14755 and (ECOLC_RS05515 and ECOLC_RS05510)).
- GDP + Glutaredoxin (reduced) => DGDP + Glutaredoxin (oxidized) + H2O in the cytosol. Ribonucleoside-diphosphate reductase (GDP) (glutaredoxin), encoded by (ECOLC_RS14755 and (ECOLC_RS05515 and ECOLC_RS05510)) or (ECOLC_RS00520 and (ECOLC_RS05515 and ECOLC_RS05510)) or (ECOLC_RS13600 and (ECOLC_RS05515 and ECOLC_RS05510)) or (ECOLC_RS10620 and (ECOLC_RS05515 and ECOLC_RS05510)).
- AMP + H2O => Adenosine + Phosphate in the periplasm. 5'-nucleotidase (AMP) (EC 3.1.3.5), encoded by ushA [ECOLC_RS16865] or ECOLC_RS21355.
- DGMP + H2O => Deoxyguanosine + Phosphate in the periplasm. 5'-nucleotidase (dGMP) (EC 3.1.3.5, 3.1.3.89), encoded by ushA [ECOLC_RS16865] or ECOLC_RS21355.
- ATP + Flavodoxin (reduced) - obsolete => DATP + Flavodoxin (oxidized) - obsolete + H2O in the cytosol. Ribonucleoside-triphosphate reductase (ATP) (flavodoxin), encoded by (ECOLC_RS04330 and ECOLC_RS22060 and ECOLC_RS20295 and ECOLC_RS20300) or (ECOLC_RS04330 and ECOLC_RS20295) or (ECOLC_RS15970 and ECOLC_RS20295) or (ECOLC_RS15970 and ECOLC_RS22060 and ECOLC_RS20295 and ECOLC_RS20300).
- Flavodoxin (reduced) - obsolete + GTP => DGTP + Flavodoxin (oxidized) - obsolete + H2O in the cytosol. Ribonucleoside-triphosphate reductase (GTP) (flavodoxin), encoded by (ECOLC_RS15970 and ECOLC_RS20295) or (ECOLC_RS04330 and ECOLC_RS20295) or (ECOLC_RS04330 and ECOLC_RS22060 and ECOLC_RS20295 and ECOLC_RS20300) or (ECOLC_RS15970 and ECOLC_RS22060 and ECOLC_RS20295 and ECOLC_RS20300).
- Glutaredoxin (reduced) + UDP => DUDP + Glutaredoxin (oxidized) + H2O in the cytosol. Ribonucleoside-diphosphate reductase (UDP) (glutaredoxin), encoded by (ECOLC_RS14755 and (ECOLC_RS05515 and ECOLC_RS05510)) or (ECOLC_RS13600 and (ECOLC_RS05515 and ECOLC_RS05510)) or (ECOLC_RS00520 and (ECOLC_RS05515 and ECOLC_RS05510)) or (ECOLC_RS10620 and (ECOLC_RS05515 and ECOLC_RS05510)).
- AMP + H2O => Adenosine + Phosphate in the cytosol. 5'-nucleotidase (AMP) (EC 3.1.3.5), encoded by ECOLC_RS05165.
- Adenosine + H2O + H+ => Inosine + Ammonium in the cytosol. Adenosine deaminase (EC 3.5.4.4), encoded by ECOLC_RS10785.
- Adenosine + ATP => ADP + AMP + H+ in the cytosol. Adenosine kinase (EC 2.7.1.74, 2.7.1.20), encoded by ECOLC_RS16895.
- ATP + H2O => AMP + H+ + Diphosphate in the cytosol. Nucleoside triphosphate pyrophosphorylase (atp) (EC 3.6.1.8, 3.6.1.9), encoded by ECOLC_RS04980.

Genes: ECOLC_RS20400, ECOLC_RS13895, ECOLC_RS10785, ECOLC_RS00190, ECOLC_RS16895, ECOLC_RS22655, ECOLC_RS16920, ECOLC_RS01685, ECOLC_RS03525, ECOLC_RS08890, ECOLC_RS19355, ECOLC_RS20960, ECOLC_RS08060, ECOLC_RS08430, ECOLC_RS14430, ECOLC_RS08435, ECOLC_RS00345, ECOLC_RS13430, ECOLC_RS19735, ECOLC_RS19725, ECOLC_RS08040, ECOLC_RS08045, ECOLC_RS12800, ECOLC_RS00385, ECOLC_RS07495, ECOLC_RS16880, ECOLC_RS17965, ECOLC_RS18980, ECOLC_RS04395, RihC, ECOLC_RS04480, ECOLC_RS04475, ECOLC_RS04470, ECOLC_RS13900, ECOLC_RS11360, ECOLC_RS06230, ECOLC_RS04045, ECOLC_RS04980, ECOLC_RS10075, ECOLC_RS20705, ECOLC_RS14045, ECOLC_RS19670, ECOLC_RS19110, ECOLC_RS18800, ECOLC_RS11615, ECOLC_RS16185, ECOLC_RS05165, ECOLC_RS13890, Deleted, ECOLC_RS22530, ECOLC_RS15970, ECOLC_RS22060, ECOLC_RS20295, ECOLC_RS20300, ECOLC_RS04330, ECOLC_RS07585, ECOLC_RS07580, ECOLC_RS22790, ECOLC_RS05880, ECOLC_RS13880, ECOLC_RS13905, ECOLC_RS07310, ushA, ECOLC_RS21355, ECOLC_RS19785, ECOLC_RS04745, ECOLC_RS18750, ECOLC_RS06335, ECOLC_RS13885, ECOLC_RS16125, ECOLC_RS13600, ECOLC_RS05515, ECOLC_RS05510, ECOLC_RS00520, ECOLC_RS10620, ECOLC_RS14755, ECOLC_RS17660, ECOLC_RS09485

Subsystem: Nucleotide Salvage Pathway